Pathway: thiamine diphosphate biosynthesis
Organism: Bacillus cytotoxicus (strain DSM 22905 / CIP 110041 / 391-98 / NVH 391-98)

Class: Cofactor biosynthesis

Member: Phosphomethylpyrimidine synthase, gene thiC (Bcer98_3762), UniProt A7GUZ5, EC 4.1.99.17
  5-amino-1-(5-phospho-beta-D-ribosyl)imidazole + S-adenosyl-L-methionine = 4-amino-2-methyl-5-(phosphooxymethyl)pyrimidine + CO + 5'-deoxyadenosine + formate + L-methionine + 3 H(+) [RHEA:24840]
  Cofactors: [4Fe-4S] cluster
  Function: Catalyzes the synthesis of the hydroxymethylpyrimidine phosphate (HMP-P) moiety of thiamine from aminoimidazole ribotide (AIR) in a radical S-adenosyl-L-methionine (SAM)-dependent reaction.
  Evidence for the pathway: by sequence model
Member: Thiazole synthase, gene thiG (Bcer98_0619), UniProt A7GLF8, EC 2.8.1.10
  [ThiS sulfur-carrier protein]-C-terminal-Gly-aminoethanethioate + 2-iminoacetate + 1-deoxy-D-xylulose 5-phosphate = [ThiS sulfur-carrier protein]-C-terminal Gly-Gly + 2-[(2R,5Z)-2-carboxy-4-methylthiazol-5(2H)-ylidene]ethyl phosphate + 2 H2O + H(+) [RHEA:26297]
  Location: Cytoplasm
  Evidence for the pathway: by sequence model
Member: Probable tRNA sulfurtransferase, gene thiI (Bcer98_3319), UniProt A7GTS8, EC 2.8.1.4
  [ThiI sulfur-carrier protein]-S-sulfanyl-L-cysteine + a uridine in tRNA + 2 reduced [2Fe-2S]-[ferredoxin] + ATP + H(+) = [ThiI sulfur-carrier protein]-L-cysteine + a 4-thiouridine in tRNA + 2 oxidized [2Fe-2S]-[ferredoxin] + AMP + diphosphate [RHEA:24176]
  [ThiS sulfur-carrier protein]-C-terminal Gly-Gly-AMP + S-sulfanyl-L-cysteinyl-[cysteine desulfurase] + AH2 = [ThiS sulfur-carrier protein]-C-terminal-Gly-aminoethanethioate + L-cysteinyl-[cysteine desulfurase] + A + AMP + 2 H(+) [RHEA:43340]
  Location: Cytoplasm
  Function: Catalyzes the ATP-dependent transfer of a sulfur to tRNA to produce 4-thiouridine in position 8 of tRNAs, which functions as a near-UV photosensor. Also catalyzes the transfer of sulfur to the sulfur carrier protein ThiS, forming ThiS-thiocarboxylate. This is a step in the synthesis of thiazole, in the thiamine biosynthesis pathway. The sulfur is donated as persulfide by IscS.
  Evidence for the pathway: by sequence model

Sub-pathway: 4-methyl-5-(2-phosphoethyl)-thiazole from 5-(2-hydroxyethyl)-4-methylthiazole
Step 1 of 1: Hydroxyethylthiazole kinase, gene thiM (Bcer98_0363), UniProt A7GKR3, EC 2.7.1.50
  5-(2-hydroxyethyl)-4-methylthiazole + ATP = 4-methyl-5-(2-phosphooxyethyl)-thiazole + ADP + H(+) [RHEA:24212]
  Cofactors: Mg(2+)
  Function: Catalyzes the phosphorylation of the hydroxyl group of 4-methyl-5-beta-hydroxyethylthiazole (THZ).
  Evidence for the pathway: by sequence model

Sub-pathway: thiamine phosphate from 4-amino-2-methyl-5-diphosphomethylpyrimidine and 4-methyl-5-(2-phosphoethyl)-thiazole
Step 1 of 1: Thiamine-phosphate synthase, gene thiE (Bcer98_0364), UniProt A7GKR4, EC 2.5.1.3
  2-[(2R,5Z)-2-carboxy-4-methylthiazol-5(2H)-ylidene]ethyl phosphate + 4-amino-2-methyl-5-(diphosphooxymethyl)pyrimidine + 2 H(+) = thiamine phosphate + CO2 + diphosphate [RHEA:47844]
  2-(2-carboxy-4-methylthiazol-5-yl)ethyl phosphate + 4-amino-2-methyl-5-(diphosphooxymethyl)pyrimidine + 2 H(+) = thiamine phosphate + CO2 + diphosphate [RHEA:47848]
  4-methyl-5-(2-phosphooxyethyl)-thiazole + 4-amino-2-methyl-5-(diphosphooxymethyl)pyrimidine + H(+) = thiamine phosphate + diphosphate [RHEA:22328]
  Cofactors: Mg(2+)
  Function: Condenses 4-methyl-5-(beta-hydroxyethyl)thiazole monophosphate (THZ-P) and 2-methyl-4-amino-5-hydroxymethyl pyrimidine pyrophosphate (HMP-PP) to form thiamine monophosphate (TMP).
  Evidence for the pathway: by sequence model
